Guanine nucleotide-binding protein subunit alpha-11 (GNA11, UniProt P29992)

Organism: Homo sapiens

Function:
Guanine nucleotide-binding proteins (G proteins) are involved as modulators or transducers in various transmembrane signaling systems. Acts as an activator of phospholipase C

Regulation:
Gonadotropin-releasing hormone receptor activates (+) Guanine nucleotide-binding protein subunit alpha-11
Guanine nucleotide-binding protein subunit alpha-11 activates (+) 1-phosphatidylinositol 4,5-bisphosphate phosphodiesterase beta1